# TUBEROUS SCLEROSIS 2 (disorder)
Organism: Homo sapiens
Source: DisGeNet, disease

Members (2):
1. IFNG, TSC2